Regulator: APBB1 (amyloid beta precursor protein binding family B member 1)
Species: Homo sapiens
Database: CollecTRI2
Regulator class: transcription cofactor
Content: signed links from curated resources and from text mining of abstracts (ExTRI2); counts in brackets are statements of an increase or a decrease

Activated targets (16):
- RAC1 (Rac family small GTPase 1): ExTRI2 (4 up, 1 down); PMID 29615491, 24056087, 36250347, 33047393, 21878794
- ESR1 (estrogen receptor 1): ExTRI2 (2 up, 0 down); PMID 24619425
- PML (PML nuclear body scaffold): ExTRI2; PMID 23306558
- GSK3B (glycogen synthase kinase 3 beta): ExTRI2 (2 up, 0 down); PMID 18922798, 15821343, 12923068
- ACHE (acetylcholinesterase (Yt blood group)): ExTRI2; PMID 15355315
- PPARGC1A (PPARG coactivator 1 alpha): ExTRI2; PMID 24304563
- BLM (BLM RecQ like helicase): ExTRI2; PMID 23572515
- LGALS4 (galectin 4): ExTRI2; PMID 16103124
- ARF6 (ARF GTPase 6): ExTRI2 (2 up, 1 down); PMID 24056087, 36168805, 36250347
- ELMO1 (engulfment and cell motility 1): ExTRI2 (2 up, 0 down); PMID 29615491, 33047393
- KAT5 (lysine acetyltransferase 5): ExTRI2 (3 up, 0 down); PMID 16103124, 15044485, 33938178
- CD82 (CD82 molecule): ExTRI2; PMID 15592452, 17130235, 12150997
- ST8SIA1 (ST8 alpha-N-acetyl-neuraminide alpha-2,8-sialyltransferase 1): ExTRI2; PMID 22470521
- APP (amyloid beta precursor protein): ExTRI2 (8 up, 1 down); PMID 34498219, 27176072, 8887653, 21824144, 11517218, 10075692, 17855370, 19221419 and 10 more
- CAT (catalase): ExTRI2; PMID 1923810
- MMP16 (matrix metallopeptidase 16): ExTRI2; PMID 16567416

Repressed targets (16):
- ATP2A2 (ATPase sarcoplasmic/endoplasmic reticulum Ca2+ transporting 2): ExTRI2; PMID 24284412
- CLU (clusterin): GOA; PMID 21803450
- GMPS (guanosine monophosphate synthase): TRRUST; PMID 21453247
- GNRH1 (gonadotropin releasing hormone 1): ExTRI2; PMID 21228158
- H2AX (H2A.X variant histone): ExTRI2; PMID 17121854
- HTT (huntingtin): ExTRI2 (1 up, 1 down); PMID 22352297
- JAG1 (jagged canonical Notch ligand 1): ExTRI2 (0 up, 3 down); PMID 26276215
- LRP1 (LDL receptor related protein 1): ExTRI2; PMID 17920016
- NFIC (nuclear factor I C): ExTRI2; PMID 17170108
- NME1 (NME/NM23 nucleoside diphosphate kinase 1): ExTRI2; PMID 18401706
- NME2 (NME/NM23 nucleoside diphosphate kinase 2): ExTRI2; PMID 18401706
- NOTCH1 (notch receptor 1): ExTRI2; PMID 22199353
- STMN1 (stathmin 1): ExTRI2; PMID 22902274
- TMPRSS11D (transmembrane serine protease 11D): ExTRI2; PMID 24044023
- TP53 (tumor protein p53): ExTRI2; PMID 17121854
- TYMS (thymidylate synthetase): ExTRI2 (0 up, 4 down); PMID 12089154

Targets with no sign in the literature, given a positive sign by the database's default rules (4):
- ALDH1A1 (aldehyde dehydrogenase 1 family member A1): ExTRI2; PMID 27836546
- MME (membrane metalloendopeptidase): ExTRI2; PMID 26074811
- NEK6 (NIMA related kinase 6): ExTRI2; PMID 17512906
- SPP1 (secreted phosphoprotein 1): ExTRI2; PMID 35447603
